Reaction: (2R,3S)-tartrate + 2 H(+) + 1-O-[(E)-4-coumaroyl]-beta-D-glucose = (2R,3S)-trans-coutaric acid + D-glucose
Mass and charge balanced.
Compounds:
- (2R,3S)-tartrate (MNXM1031; chebi:30928), C4H4O6, charge -2, SMILES O=C([O-])[C@@H](O)[C@@H](O)C(=O)[O-]
- H(+) (MNXM1; mnx:PROTON), H, charge 1, SMILES [H+]
- 1-O-[(E)-4-coumaroyl]-beta-D-glucose (MNXM8980; chebi:71498), C15H18O8, charge 0, SMILES O=C(/C=C/C1=CC=C(O)C=C1)O[C@@H]1O[C@H](CO)[C@@H](O)[C@H](O)[C@H]1O
- (2R,3S)-trans-coutaric acid (MNXM120600; chebi:76095), C13H12O8, charge 0, SMILES O=C(/C=C/C1=CC=C(O)C=C1)O[C@H](C(=O)O)[C@@H](O)C(=O)O
- D-glucose (MNXM1364061; chebi:4167), C6H12O6, charge 0, SMILES OC[C@H]1OC(O)[C@H](O)[C@@H](O)[C@@H]1O

The same reaction in each source database:
- MetaCyc: 1-O-(4-coumaroyl)-beta-D-glucose + meso-tartrate => trans-coutarate + D-glucopyranose
- ModelSEED: meso-Tartrate + 1-O-coumaroyl-beta-D-glucose = D-Glucose + (2R,3S)-trans-coutarate

Names: p-coumaroylglucose tartrate acyltransferase
EC numbers: 2.3.1
Source identifiers: MetaCyc RXN-15359, ModelSEED rxn42486
MetaNetX MNXR119313
